EC 3.4.17.23: angiotensin-converting enzyme 2 (BRENDA) (part 10 of 10)
Reaction: angiotensin II + H2O = angiotensin-(1-7) + L-phenylalanine

Names used (continued):
- ACE2; further papers [Imai 2008, Zulli 2008, Guy 2008, Garabelli 2008, Elased 2008, Lew 2008, Lambert 2008b, Yamazato 2007, Der Sarkissian 2008, Ye 2006, Wiener 2007, Rella 2006, Herath 2007, Zulli 2006, Mores 2008, Fukushi 2007, Guo 2008, Herath. C.B.; Lubel 2009, Levy 2008, Feng 2008, Lai 2009, Rushworth 2008, Hernandez Prada 2008, Huang 2009, Towler 2004]
- ACE2; further papers [Ferreira. A.J.; Raizada 2008, Luhtala 2009, Sluimer 2008, Bindom 2009, Oudit 2009, Vaz-Silva 2009, Zhou 2009, Clayton 2009, Trask 2010, Iwata 2009, Jia 2009, Takahashi 2010, Kassiri 2009, Huang 2010, Zhao 2010, Xia 2009, Masson 2009, Stewart 2009, Yoshikawa 2009, Fraga-Silva 2010, Feng 2010, Lin 2010, Coelho 2010, Han 2010, Cohen-Segev 2014]
- ACE2; further papers [Lambert 2014, Lu 2014, Liu 2014, Zou 2014, Feng 2012, Xiao 2014, Yang 2014, Li 2015, Chen 2020, Cao 2020, Batlle 2020, Tian 2020, Zhang 2020, Qiu 2020, Li 2005b, Zhang 2021, Low-Gan 2021, Antony 2021, Mehrabadi 2021, Cao 2021, Barros 2021, Aleksova 2021, Kiseleva 2021, Miller 2021, Piplani 2021]
- ACE2; further papers [Ahmad 2021, Gutierrez-Chamorro 2021]
- ACE2 homologue; Mus musculus [Lambert 2008a]
- ACEH; Homo sapiens [Tipnis 2000]
- ACEII; Homo sapiens [Rutkowska-Zapala 2015]
- Ang converting enzyme 2; Homo sapiens, Mus musculus, Rattus norvegicus [Xia 2008]
- angiotensin converting enzyme 2; Rattus norvegicus, Homo sapiens, Mus musculus, Oryctolagus cuniculus, Felis silvestris [Li 2005a, Zhong 2008, Koitka 2008, Imai 2008, Elased 2008, Der Sarkissian 2008, Wiener 2007, Rella 2006, Zulli 2006, Guo 2008, Xia 2008, Oudit 2009, Jia 2009, Cohen-Segev 2014, Lambert 2014, Lu 2014, Liu 2014, Zou 2014, Feng 2012, Xiao 2014, Yang 2014, Li 2015]
- angiotensin converting enzyme 2 (functions as a carboxypeptidase); Homo sapiens [Lambert 2008a]
- angiotensin converting enzyme II; Homo sapiens [Lin 2010]
- angiotensin converting enzyme-2; Mus musculus, Homo sapiens, Rattus norvegicus [Li 2008]
- angiotensin II converting enzyme 2; Homo sapiens [Clayton 2009]
- angiotensin-converting enzyme; Rattus norvegicus, Homo sapiens [Douglas 2004]
- angiotensin-converting enzyme 2; Rhipicephalus microplus, Rattus norvegicus, Mus musculus, Homo sapiens [Stoesser 2003, Ferrario 2005, Feng 2008, Lai 2009, Hernandez Prada 2008, Sluimer 2008]
- angiotensin-converting enzyme homolog; Homo sapiens [Tipnis 2000]
- angiotensin-converting enzyme homologue; Homo sapiens [Dales 2002]
- angiotensin-converting enzyme type 2; Homo sapiens [Vaz-Silva 2009, Rutkowska-Zapala 2015]
- angiotensin-converting enzyme-2; Rattus norvegicus, Homo sapiens [Trask 2007, Lambert 2008b, Han 2010]
- angiotensin-converting enzyme-like protein; Homo sapiens [Tipnis 2000]
- angiotensin-converting enzyme-related carboxypeptidase; Homo sapiens [Yan 2003, Dales 2002]
- angiotensinase; Homo sapiens [Zisman 2003]
- hACE2; Homo sapiens, Mus musculus [Huentelman 2004, Feng 2008, Xia 2008]
- sACE2; Homo sapiens [Uri 2014]
- soluble angiotensin converting enzyme 2; Homo sapiens [Uri 2014]
- TMPRSS2; Homo sapiens [Park 2022]

References:
[Yan 2003] Yan, Z.H.; Ren, K.J.; Wang, Y.; Chen, S.; Brock, T.A.; Rege, A.A. Development of intramolecularly quenched fluorescent peptides as substrates of angiotensin-converting enzyme 2 (2003), Anal. Biochem., 312, 141-147.
[Zisman 2003] Zisman, L.S.; Keller, R.S.; Weaver, B.; Lin, Q.; Speth, R.; Bristow, M.R.; Canver, C.C. Increased angiotensin-(1-7)-forming activity in failing human heart ventricles: evidence for upregulation of the angiotensin-converting enzyme homologue ACE2 (2003), Circulation, 108, 1707-1712.
[Dales 2002] Dales, N.A.; Gould, A.E.; Brown, J.A.; Calderwood, E.F.; Guan, B.; Minor, C.A.; Gavin, J.M.; Hales, P.; Kaushik, V.K.; Stewart, M.; Tummino, P.J.; Vickers, C.S.; Ocain, T.D.; Patane, M.A. Substrate-based design of the first class of angiotensin-converting enzyme-related carboxypeptidase (ACE2) inhibitors (2002), J. Am. Chem. Soc., 124, 11852-11853.
[Tipnis 2000] Tipnis, S.R.; Hooper, N.M.; Hyde, R.J.; Christie, G.; Karran, E.; Turner, A.J. A humen homolog of angiotensin converting enzyme - cloning and functional expression as a captopril-insensitive carboxypeptidase (2000), J. Biol. Chem., 275, 33238-33243.
[Stoesser 2003] Stoesser, G.; Baker, W.; van den Broek, A.; Garcia-Pastor, M.; Kanz, C.; Kulikova, T.; Leinonen, R.; Lin Q.; Lombard, V.; Lopez, R.; Mancuso, R.; Nardone, F.; Stoehr, P.; Tuli, M.A.; Tzouvara, K.; Vaughan, R. The EMBL Nucleotide Sequence Database: major new developments (2003), Nucleic Acids Res., 31, 17-22.
[Li 2005a] Li, N.; Zimpelmann, J.; Cheng, K.; Wilkins, J.A.; Burns, K.D. The role of angiotensin converting enzyme 2 in the generation of angiotensin 1-7 by rat proximal tubules (2005), Am. J. Physiol. Renal Physiol., 288, F353-F362.
[Ferrario 2005] Ferrario, C.M.; Jessup, J.; Chappell, M.C.; Averill, D.B.; Brosnihan, K.B.; Tallant, E.A.; Diz, D.I.; Gallagher, P.E. Effect of angiotensin-converting enzyme inhibition and angiotensin II receptor blockers on cardiac angiotensin-converting enzyme 2 (2005), Circulation, 111, 2605-2610.
[Douglas 2004] Douglas, G.C.; OBryan, M.K.; Hedger, M.P.; Lee, D.K.; Yarski, M.A.; Smith, A.I.; Lew, R.A. The novel angiotensin-converting enzyme (ACE) homolog, ACE2, is selectively expressed by adult Leydig cells of the testis (2004), Endocrinology, 145, 4703-4711.
[Huentelman 2004] Huentelman, M.J.; Zubcevic, J.; Katovich, M.J.; Raizada, M.K. Cloning and characterization of a secreted form of angiotensin-converting enzyme 2 (2004), Regul. Pept., 122, 61-67.
[Trask 2007] Trask, A.J.; Averill, D.B.; Ganten, D.; Chappell, M.C.; Ferrario, C.M. Primary role of angiotensin-converting enzyme-2 in cardiac production of angiotensin-(1-7) in transgenic Ren-2 hypertensive rats (2007), Am. J. Physiol. Heart Circ. Physiol., 292, H3019-H3024.
[Li 2008] Li, X.; Molina-Molina, M.; Abdul-Hafez, A.; Uhal, V.; Xaubet, A.; Uhal, B.D. Angiotensin converting enzyme-2 is protective but downregulated in human and experimental lung fibrosis (2008), Am. J. Physiol. Lung Cell Mol. Physiol., 295, L178-185.
[Lambert 2008a] Lambert, D.W.; Hooper, N.M.; Turner, A.J. Angiotensin-converting enzyme 2 and new insights into the renin-angiotensin system (2008), Biochem. Pharmacol., 75, 781-786.
[Zhong 2008] Zhong, J.C.; Yu, X.Y.; Lin, Q.X.; Li, X.H.; Huang, X.Z.; Xiao, D.Z.; Lin, S.G. Enhanced angiotensin converting enzyme 2 regulates the insulin/Akt signalling pathway by blockade of macrophage migration inhibitory factor expression (2008), Br. J. Pharmacol., 153, 66-74.
[Koitka 2008] Koitka, A.; Cooper, M.E.; Thomas, M.C.; Tikellis, C. Angiotensin converting enzyme 2 in the kidney (2008), Clin. Exp. Pharmacol. Physiol., 35, 420-425.
[Imai 2008] Imai, Y.; Kuba, K.; Penninger, J.M. The discovery of angiotensin-converting enzyme 2 and its role in acute lung injury in mice (2008), Exp. Physiol., 93, 543-548.
[Zulli 2008] Zulli, A.; Rai, S.; Buxton, B.F.; Burrell, L.M.; Hare, D.L. Co-localization of angiotensin-converting enzyme 2-, octomer-4- and CD34-positive cells in rabbit atherosclerotic plaques (2008), Exp. Physiol., 93, 564-569.
[Guy 2008] Guy, J.L.; Lambert, D.W.; Turner, A.J.; Porter, K.E. Functional angiotensin-converting enzyme 2 is expressed in human cardiac myofibroblasts (2008), Exp. Physiol., 93, 579-588.
[Garabelli 2008] Garabelli, P.J.; Modrall, J.G.; Penninger, J.M.; Ferrario, C.M.; Chappell, M.C. Distinct roles for angiotensin-converting enzyme 2 and carboxypeptidase A in the processing of angiotensins within the murine heart (2008), Exp. Physiol., 93, 613-621.
[Elased 2008] Elased, K.M.; Cunha, T.S.; Marcondes, F.K.; Morris, M. Brain angiotensin-converting enzymes: role of angiotensin-converting enzyme 2 in processing angiotensin II in mice (2008), Exp. Physiol., 93, 665-675.
[Lew 2008] Lew, R.A.; Warner, F.J.; Hanchapola, I.; Yarski, M.A.; Manohar, J.; Burrell, L.M.; Smith, A.I. Angiotensin-converting enzyme 2 catalytic activity in human plasma is masked by an endogenous inhibitor (2008), Exp. Physiol., 93, 685-693.
[Lambert 2008b] Lambert, D.W.; Clarke, N.E.; Hooper, N.M.; Turner, A.J. Calmodulin interacts with angiotensin-converting enzyme-2 (ACE2) and inhibits shedding of its ectodomain (2008), FEBS Lett., 582, 385-390.
[Yamazato 2007] Yamazato, M.; Yamazato, Y.; Sun, C.; Diez-Freire, C.; Raizada, M.K. Overexpression of angiotensin-converting enzyme 2 in the rostral ventrolateral medulla causes long-term decrease in blood pressure in the spontaneously hypertensive rats (2007), Hypertension, 49, 926-931.
[Der Sarkissian 2008] Der Sarkissian, S.; Grobe, J.L.; Yuan, L.; Narielwala, D.R.; Walter, G.A.; Katovich, M.J.; Raizada, M.K. Cardiac overexpression of angiotensin converting enzyme 2 protects the heart from ischemia-induced pathophysiology (2008), Hypertension, 51, 712-718.
[Ye 2006] Ye, M.; Wysocki, J.; William, J.; Soler, M.J.; Cokic, I.; Batlle, D. Glomerular localization and expression of angiotensin-converting enzyme 2 and angiotensin-converting enzyme: implications for albuminuria in diabetes (2006), J. Am. Soc. Nephrol., 17, 3067-3075.
[Wiener 2007] Wiener, R.S.; Cao, Y.X.; Hinds, A.; Ramirez, M.I.; Williams, M.C. Angiotensin converting enzyme 2 is primarily epithelial and is developmentally regulated in the mouse lung (2007), J. Cell. Biochem., 101, 1278-1291.
[Rella 2006] Rella, M.; Rushworth, C.A.; Guy, J.L.; Turner, A.J.; Langer, T.; Jackson, R.M. Structure-based pharmacophore design and virtual screening for novel angiotensin converting enzyme 2 inhibitors (2006), J. Chem. Inf. Model., 46, 708-716.
[Herath 2007] Herath, C.B.; Warner, F.J.; Lubel, J.S.; Dean, R.G.; Jia, Z.; Lew, R.A.; Smith, A.I.; Burrell, L.M.; Angus, P.W. Upregulation of hepatic angiotensin-converting enzyme 2 (ACE2) and angiotensin-(1-7) levels in experimental biliary fibrosis (2007), J. Hepatol., 47, 387-395.
[Zulli 2006] Zulli, A.; Burrell, L.M.; Widdop, R.E.; Black, M.J.; Buxton, B.F.; Hare, D.L. Immunolocalization of ACE2 and AT2 receptors in rabbit atherosclerotic plaques (2006), J. Histochem. Cytochem., 54, 147-150.
[Mores 2008] Mores, A.; Matziari, M.; Beau, F.; Cuniasse, P.; Yiotakis, A.; Dive, V. Development of potent and selective phosphinic peptide inhibitors of angiotensin-converting enzyme 2 (2008), J. Med. Chem., 51, 2216-2226.
[Fukushi 2007] Fukushi, S.; Mizutani, T.; Sakai, K.; Saijo, M.; Taguchi, F.; Yokoyama, M.; Kurane, I.; Morikawa, S. Amino acid substitutions in the s2 region enhance severe acute respiratory syndrome coronavirus infectivity in rat angiotensin-converting enzyme 2-expressing cells (2007), J. Virol., 81, 10831-10834.
[Guo 2008] Guo, H.; Guo, A.; Wang, C.; Yan, B.; Lu, H.; Chen, H. Expression of feline angiotensin converting enzyme 2 and its interaction with SARS-CoV S1 protein (2008), Res. Vet. Sci., 84, 494-496.
[Herath. C.B.; Lubel 2009] Herath. C.B.; Lubel, J.S.; Jia, Z.; Velkoska, E.; Casley, D.; Brown, L.; Tikellis, C.; Burrell, L.M.; Angus, P.W. Portal pressure responses and angiotensin peptide production in rat liver are determined by relative activity of angiotensin converting enzyme (ACE) and ACE2 (2009), Am. J. Physiol. Gastrointest. Liver Physiol., 297, G98-G106.
[Levy 2008] Levy, A.; Yagil, Y.; Bursztyn, M.; Barkalifa, R.; Scharf, S.; Yagil, C. ACE2 expression and activity are enhanced during pregnancy (2008), Am. J. Physiol. Regul. Integr. Comp. Physiol., 295, R1953-R1961.
[Feng 2008] Feng, Y.; Yue, X.; Xia, H.; Bindom, S.M.; Hickman, P.J.; Filipeanu, C.M.; Wu, G.; Lazartigues, E. Angiotensin-converting enzyme 2 overexpression in the subfornical organ prevents the angiotensin II-mediated pressor and drinking responses and is associated with angiotensin II type 1 receptor downregulation (2008), Circ. Res., 102, 729-736.
[Lai 2009] Lai, Z.W.; Lew, R.A.; Yarski, M.A.; Mu, F.T.; Andrews, R.K.; Smith, A.I. The identification of a calmodulin-binding domain within the cytoplasmic tail of angiotensin-converting enzyme-2 (2009), Endocrinology, 150, 2376-2381.
[Rushworth 2008] Rushworth, C.A.; Guy, J.L.; Turner, A.J. Residues affecting the chloride regulation and substrate selectivity of the angiotensin-converting enzymes (ACE and ACE2) identified by site-directed mutagenesis (2008), FEBS J., 275, 6033-6042.
[Hernandez Prada 2008] Hernandez Prada, J.A.; Ferreira, A.J.; Katovich, M.J.; Shenoy, V.; Qi, Y.; Santos, R.A.; Castellano, R.K.; Lampkins, A.J.; Gubala, V.; Ostrov, D.A.; Raizada, M.K. Structure-based identification of small-molecule angiotensin-converting enzyme 2 activators as novel antihypertensive agents (2008), Hypertension, 51, 1312-1317.
[Huang 2009] Huang, Q.; Xie, Q.; Shi, C.C.; Xiang, X.G.; Lin, L.Y.; Gong, B.D.; Zhao, G.D.; Wang, H.; Jia, NN. Expression of angiotensin-converting enzyme 2 in CCL4-induced rat liver fibrosis (2009), Int. J. Mol. Med., 23, 717-723.
[Towler 2004] Towler, P.; Staker, B.; Prasad, S.G.; Menon, S.; Tang, J.; Parsons,T.; Ryan, D.; Fisher, M.; Williams, D.; Dales, N.A.; Patane, M.A.; Pantoliano, M.W. ACE2 X-ray structures reveal a large hinge-bending motion important for inhibitor binding and catalysis (2004), J. Biol. Chem., 279, 17996-18007.
[Ferreira. A.J.; Raizada 2008] Ferreira. A.J.; Raizada, M.K. Are we poised to target ACE2 for the next generation of antihypertensives? (2008), J. Mol. Med., 86, 685-690.
[Xia 2008] Xia, H.; Lazartigues, E. Angiotensin-converting enzyme 2 in the brain: properties and future directions (2008), J. Neurochem., 107, 1482-1494.
[Luhtala 2009] Luhtala, S.; Vaajanen, A.; Oksala, O.; Valjakka, J.; Vapaatalo, H. Activities of angiotensin-converting enzymes ACE1 and ACE2 and inhibition by bioactive peptides in porcine ocular tissues (2009), J. Ocul. Pharmacol. Ther., 25, 23-28.
[Sluimer 2008] Sluimer, J.C.; Gasc, J.M.; Hamming, I.; van Goor, H.; Michaud, A.; van den Akker, L.H.; Juetten, B.; Cleutjens, J.; Bijnens, A.P.; Corvol, P.; Daemen, M.J.; Heeneman, S. Angiotensin-converting enzyme 2 (ACE2) expression and activity in human carotid atherosclerotic lesions (2008), J. Pathol., 215, 273-279.
[Bindom 2009] Bindom, S.M.; Lazartigues, E. The sweeter side of ACE2: physiological evidence for a role in diabetes (2009), Mol. Cell. Endocrinol., 302, 193-202.
[Oudit 2009] Oudit, G.Y.; Imai, Y.; Kuba, K.; Scholey, J.W.; Penninger, J.M. The role of ACE2 in pulmonary diseases - relevance for the nephrologist. (2009), Nephrol. Dial. Transplant., 24, 1362-1365.
[Vaz-Silva 2009] Vaz-Silva, J.; Carneiro, M.M.; Ferreira, M.C.; Pinheiro, S.V.; Silva, D.A.; Silva-Filho, A.L.; Witz, C.A.; Reis, A.M.; Santos, R.A.; Reis, F.M. The vasoactive peptide angiotensin-(1-7), its receptor Mas and the angiotensin-converting enzyme type 2 are expressed in the human endometrium (2009), Reprod. Sci., 16, 247-256.
[Zhou 2009] Zhou, L.; Zhang, R.; Yao, W.; Wang, J.; Qian, A.; Qiao, M.; Zhang, Y.; Yuan, Y. Decreased expression of Angiotensin-converting enzyme 2 in pancreatic ductal adenocarcinoma is associated with tumor progression (2009), Tohoku J. Exp. Med., 217, 123-131.
[Clayton 2009] Clayton, D.; Hanchapola, I.; Perlmutter, P.; Smith, A.I.; Aguilar, M.I. The active site specificity of angiotensin II converting enzyme 2 investigated through single and multiple residue changes and beta-amino acid substrate analogs (2009), Adv. Exp. Med. Biol., 611, 559-560.
[Trask 2010] Trask, A.J.; Groban, L.; Westwood, B.M.; Varagic, J.; Ganten, D.; Gallagher, P.E.; Chappell, M.C.; Ferrario, C.M. Inhibition of angiotensin-converting enzyme 2 exacerbates cardiac hypertrophy and fibrosis in Ren-2 hypertensive rats (2010), Am. J. Hypertens., 23, 687-693.
[Iwata 2009] Iwata, M.; Silva Enciso, J.E.; Greenberg, B.H. Selective and specific regulation of ectodomain shedding of angiotensin-converting enzyme 2 by tumor necrosis factor alpha-converting enzyme (2009), Am. J. Physiol. Cell Physiol., 297, C1318-C1329.
[Jia 2009] Jia, H.P.; Look, D.C.; Tan, P.; Shi, L.; Hickey, M.; Gakhar, L.; Chappell, M.C.; Wohlford-Lenane, C.; McCray, P.B. Ectodomain shedding of angiotensin converting enzyme 2 in human airway epithelia (2009), Am. J. Physiol. Lung Cell Mol. Physiol., 297, L84-L96.
[Takahashi 2010] Takahashi, Y.; Haga, S.; Ishizaka, Y.; Mimori, A. Autoantibodies to angiotensin-converting enzyme 2 in patients with connective tissue diseases (2010), Arthritis Res. Ther., 12, R85.
[Kassiri 2009] Kassiri, Z.; Zhong, J.; Guo, D.; Basu, R.; Wang, X.; Liu, P.P.; Scholey, J.W.; Penninger, J.M.; Oudit, G.Y. Loss of angiotensin-converting enzyme 2 accelerates maladaptive left ventricular remodeling in response to myocardial infarction (2009), Circ. Heart Fail., 2, 446-455.
[Huang 2010] Huang, M.L.; Li, X.; Meng, Y.; Xiao, B.; Ma, Q.; Ying, S.S.; Wu, P.S.; Zhang, Z.S. Upregulation of angiotensin-converting enzyme (ACE) 2 in hepatic fibrosis by ACE inhibitors (2010), Clin. Exp. Pharmacol. Physiol., 37, e1-e6.
[Zhao 2010] Zhao, Y.; Yin, H.Q.; Yu, Q.T.; Qiao, Y.; Dai, H.Y.; Zhang, M.X.; Zhang, L.; Liu, Y.F.; Wang, L.C.; Liu, D.S.; Deng, B.P.; Zhang, Y.H.; Pang, C.M.; Song, H.D.; Qu, X.; Jiang, H.; Liu, C.X.; Lu, X.T.; Liu, B.; Gao, F.; Dong, B. ACE2 overexpression improves left ventricular remodeling and function in rats with myocardial infarction (2010), Hum. Gene Ther., 21, 1545-1554.
[Xia 2009] Xia, H.; Feng, Y.; Obr, T.D.; Hickman, P.J.; Lazartigues, E. Angiotensin II type 1 receptor-mediated reduction of angiotensin-converting enzyme 2 activity in the brain impairs baroreflex function in hypertensive mice (2009), Hypertension, 53, 210-216.
[Masson 2009] Masson, R.; Nicklin, S.A.; Craig, M.A.; McBride, M.; Gilday, K.; Gregorevic, P.; Allen, J.M.; Chamberlain, J.S.; Smith, G.; Graham, D.; Dominiczak, A.F.; Napoli, C.; Baker, A.H. Onset of experimental severe cardiac fibrosis is mediated by overexpression of angiotensin-converting enzyme 2 (2009), Hypertension, 53, 694-700.
[Stewart 2009] Stewart, J.M.; Ocon, A.J.; Clarke, D.; Taneja, I.; Medow, M.S. Defects in cutaneous angiotensin-converting enzyme 2 and angiotensin-(1-7) production in postural tachycardia syndrome (2009), Hypertension, 53, 767-774.
[Yoshikawa 2009] Yoshikawa, N.; Yoshikawa, T.; Hill, T.; Huang, C.; Watts, D.M.; Makino, S.; Milligan, G.; Chan, T.; Peters, C.J.; Tseng, C.T. Differential virological and immunological outcome of severe acute respiratory syndrome coronavirus infection in susceptible and resistant transgenic mice expressing human angiotensin-converting enzyme 2 (2009), J. Virol., 83, 5451-5465.
[Fraga-Silva 2010] Fraga-Silva, R.A.; Sorg, B.S.; Wankhede, M.; Dedeugd, C.; Jun, J.Y.; Baker, M.B.; Li, Y.; Castellano, R.K.; Katovich, M.J.; Raizada, M.K.; Ferreira, A.J. ACE2 activation promotes antithrombotic activity (2010), Mol. Med., 16, 210-215.
[Feng 2010] Feng, Y.; Wan, H.; Liu, J.; Zhang, R.; Ma, Q.; Han, B.; Xiang, Y.; Che, J.; Cao, H.; Fei, X.; Qiu, W. The angiotensin-converting enzyme 2 in tumor growth and tumor-associated angiogenesis in non-small cell lung cancer (2010), Oncol. Rep., 23, 941-948.
[Lin 2010] Lin, C.S.; Pan, C.H.; Wen, C.H.; Yang, T.H.; Kuan, T.C. Regulation of angiotensin converting enzyme II by angiotensin peptides in human cardiofibroblasts (2010), Peptides, 31, 1334-1340.
[Coelho 2010] Coelho, M.S.; Lopes, K.L.; Freitas, R.d.e.A.; de Oliveira-Sales, E.B.; Bergasmaschi, C.T.; Campos, R.R.; Casarini, D.E.; Carmona, A.K.; Araujo, M.d.a..S.; Heimann, J.C.; Dolnikoff, M.S. High sucrose intake in rats is associated with increased ACE2 and angiotensin-(1-7) levels in the adipose tissue (2010), Regul. Pept., 162, 61-67.
[Han 2010] Han, S.X.; He, G.M.; Wang, T.; Chen, L.; Ning, Y.Y.; Luo, F.; An, J.; Yang, T.; Dong, J.J.; Liao, Z.L.; Xu, D.; Wen, F.Q. Losartan attenuates chronic cigarette smoke exposure-induced pulmonary arterial hypertension in rats: possible involvement of angiotensin-converting enzyme-2 (2010), Toxicol. Appl. Pharmacol., 245, 100-107.
[Cohen-Segev 2014] Cohen-Segev, R.; Francis, B.; Abu-Saleh, N.; Awad, H.; Lazarovich, A.; Kabala, A.; Aronson, D.; Abassi, Z. Cardiac and renal distribution of ACE and ACE-2 in rats with heart failure (2014), Acta Histochem., 116, 1342-1349.
[Lambert 2014] Lambert, D.W.; Lambert, L.A.; Clarke, N.E.; Hooper, N.M.; Porter, K.E.; Turner, A.J. Angiotensin-converting enzyme 2 is subject to post-transcriptional regulation by miR-421 (2014), Clin. Sci., 127, 243-249.
[Lu 2014] Lu, C.L.; Wang, Y.; Yuan, L.; Li, Y.; Li, X.Y. The angiotensin-converting enzyme 2/angiotensin (1-7)/Mas axis protects the function of pancreatic beta cells by improving the function of islet microvascular endothelial cells (2014), Int. J. Mol. Med., 34, 1293-1300.
[Liu 2014] Liu, S.; Liu, J.; Miura, Y.; Tanabe, C.; Maeda, T.; Terayama, Y.; Turner, A.J.; Zou, K.; Komano, H. Conversion of Abeta43 to Abeta40 by the successive action of angiotensin-converting enzyme 2 and angiotensin-converting enzyme (2014), J. Neurosci. Res., 92, 1178-1186.
[Zou 2014] Zou, Z.; Yan, Y.; Shu, Y.; Gao, R.; Sun, Y.; Li, X.; Ju, X.; Liang, Z.; Liu, Q.; Zhao, Y.; Guo, F.; Bai, T.; Han, Z.; Zhu, J.; Zhou, H.; Huang, F.; Li, C.; Lu, H.; Li, N.; Li, D.; Jin, N.; Penninger, J.M.; Jiang, C. Angiotensin-converting enzyme 2 protects from lethal avian influenza A H5N1 infections (2014), Nat. Commun., 5, 3594.
[Feng 2012] Feng, Y.; Hans, C.; McIlwain, E.; Varner, K.J.; Lazartigues, E. Angiotensin-converting enzyme 2 over-expression in the central nervous system reduces angiotensin-II-mediated cardiac hypertrophy (2012), PLoS ONE, 7, e48910.
[Xiao 2014] Xiao, F.; Zimpelmann, J.; Agaybi, S.; Gurley, S.B.; Puente, L.; Burns, K.D. Characterization of angiotensin-converting enzyme 2 ectodomain shedding from mouse proximal tubular cells (2014), PLoS ONE, 9, e85958.
[Uri 2014] Uri, K.; Fagyas, M.; Manyine Siket, I.; Kertesz, A.; Csanadi, Z.; Sandorfi, G.; Clemens, M.; Fedor, R.; Papp, Z.; Edes, I.; Toth, A.; Lizanecz, E. New perspectives in the renin-angiotensin-aldosterone system (RAAS) IV: circulating ACE2 as a biomarker of systolic dysfunction in human hypertension and heart failure (2014), PLoS ONE, 9, e87845.
[Yang 2014] Yang, P.; Gu, H.; Zhao, Z.; Wang, W.; Cao, B.; Lai, C.; Yang, X.; Zhang, L.; Duan, Y.; Zhang, S.; Chen, W.; Zhen, W.; Cai, M.; Penninger, J.M.; Jiang, C.; Wang, X. Angiotensin-converting enzyme 2 (ACE2) mediates influenza H7N9 virus-induced acute lung injury (2014), Sci. Rep., 4, 7027.
[Li 2015] Li, Y.; Cao, Y.; Zeng, Z.; Liang, M.; Xue, Y.; Xi, C.; Zhou, M.; Jiang, W. Angiotensin-converting enzyme 2/angiotensin-(1-7)/Mas axis prevents lipopolysaccharide-induced apoptosis of pulmonary microvascular endothelial cells by inhibiting JNK/NF-kappaB pathways (2015), Sci. Rep., 5, 8209.
[Chen 2020] Chen, Y.; Guo, Y.; Pan, Y.; Zhao, Z. Structure analysis of the receptor binding of 2019-nCoV (2020), Biochem. Biophys. Res. Commun., 525, 135-140.
[Cao 2020] Cao, Y.; Li, L.; Feng, Z.; Wan, S.; Huang, P.; Sun, X.; Wen, F.; Huang, X.; Ning, G.; Wang, W. Comparative genetic analysis of the novel coronavirus (2019-nCoV/SARS-CoV-2) receptor ACE2 in different populations (2020), Cell Discov., 6, 11 .
[Rutkowska-Zapala 2015] Rutkowska-Zapala, M.; Suski, M.; Szatanek, R.; Lenart, M.; Weglarczyk, K.; Olszanecki, R.; Grodzicki, T.; Strach, M.; Gasowski, J.; Siedlar, M. Human monocyte subsets exhibit divergent angiotensin I-converting activity (2015), Clin. Exp. Immunol., 181, 126-132 .
[Batlle 2020] Batlle, D.; Wysocki, J.; Satchell, K. Soluble angiotensin-converting enzyme 2 a potential approach for coronavirus infection therapy? (2020), Clin. Sci., 134, 543-545 .
[Tian 2020] Tian, X.; Li, C.; Huang, A.; Xia, S.; Lu, S.; Shi, Z.; Lu, L.; Jiang, S.; Yang, Z.; Wu, Y.; Ying, T. Potent binding of 2019 novel coronavirus spike protein by a SARS coronavirus-specific human monoclonal antibody (2020), Emerg. Microbes Infect., 9, 382-385 .
[Zhang 2020] Zhang, H.; Penninger, J.; Li, Y.; Zhong, N.; Slutsky, A. Angiotensin-converting enzyme 2 (ACE2) as a SARS-CoV-2 receptor molecular mechanisms and potential therapeutic target (2020), Intensive Care Med., 46, 586-590.
[Qiu 2020] Qiu, Y.; Zhao, Y.B.; Wang, Q.; Li, J.Y.; Zhou, Z.J.; Liao, C.H.; Ge, X.Y. Predicting the angiotensin converting enzyme 2 (ACE2) utilizing capability as the receptor of SARS-CoV-2 (2020), Microbes Infect., 22, 221-225.
[Li 2005b] Li, F.; Li, W.; Farzan, M.; Harrison, S.C. Structure of SARS coronavirus spike receptor-binding domain complexed with receptor (2005), Science, 309, 1864-1868 .
[Zhang 2021] Zhang, Y.; Niu, G.; Flisikowska, T.; Schnieke, A.; Flisikowski, K. A tissue- and gender-specific regulation of the SARS-CoV-2 receptor ACE2 by p53 in pigs (2021), Biochem. Biophys. Res. Commun., 553, 25-29 .
[Low-Gan 2021] Low-Gan, J.; Huang, R.; Kelley, A.; Jenkins, G.W.; McGregor, D.; Smider, V.V. Diversity of ACE2 and its interaction with SARS-CoV-2 receptor binding domain (2021), Biochem. J., 478, 3671-3684 .
[Antony 2021] Antony, P.; Vijayan, R. Role of SARS-CoV-2 and ACE2 variations in COVID-19 (2021), Biomed. J., 44, 235-244 .
[Mehrabadi 2021] Mehrabadi, M.E.; Hemmati, R.; Tashakor, A.; Homaei, A.; Yousefzadeh, M.; Hemati, K.; Hosseinkhani, S. Induced dysregulation of ACE2 by SARS-CoV-2 plays a key role in COVID-19 severity (2021), Biomed. Pharmacother., 137, 111363 .
[Cao 2021] Cao, W.; Dong, C.; Kim, S.; Hou, D.; Tai, W.; Du, L.; Im, W.; Zhang, X.F. Biomechanical characterization of SARS-CoV-2 spike RBD and human ACE2 protein-protein interaction (2021), Biophys. J., 120, 1011-1019 .
[Barros 2021] Barros, E.; Casalino, L.; Gaieb, Z.; Dommer, A.; Wang, Y.; Fallon, L.; Raguette, L.; Belfon, K.; Simmerling, C.; Amaro, R. The flexibility of ACE2 in the context of SARS-CoV-2 infection (2021), Biophys. J., 120, 1072-1084 .
[Aleksova 2021] Aleksova, A.; Gagno, G.; Sinagra, G.; Beltrami, A.P.; Janjusevic, M.; Ippolito, G.; Zumla, A.; Fluca, A.L.; Ferro, F. Effects of SARS-CoV-2 on cardiovascular system the dual role of angiotensin-converting enzyme 2 (ACE2) as the virus receptor and homeostasis regulator-review (2021), Int. J. Mol. Sci., 22, 4526 .
[Kiseleva 2021] Kiseleva, A.A.; Troisi, E.M.; Hensley, S.E.; Kohli, R.M.; Epstein, J.A. SARS-CoV-2 spike protein binding selectively accelerates substrate-specific catalytic activity of ACE2 (2021), J. Biochem., 170, 299-306 .
[Miller 2021] Miller, A.; Leach, A.; Thomas, J.; McAndrew, C.; Bentley, E.; Mattiuzzo, G.; John, L.; Mirazimi, A.; Harris, G.; Gamage, N.; Carr, S.; Ali, H.; Van Montfort, R.; Rabbitts, T. A super-potent tetramerized ACE2 protein displays enhanced neutralization of SARS-CoV-2 virus infection (2021), Sci. Rep., 11, 10617 .
[Piplani 2021] Piplani, S.; Singh, P.K.; Winkler, D.A.; Petrovsky, N. In silico comparison of SARS-CoV-2 spike protein-ACE2 binding affinities across species and implications for virus origin (2021), Sci. Rep., 11, 13063 .
[Ahmad 2021] Ahmad, I.; Pawara, R.; Surana, S.; Patel, H. The Repurposed ACE2 Inhibitors SARS-CoV-2 entry blockers of covid-19 (2021), Top. Curr. Chem., 379, 40 .
[Gutierrez-Chamorro 2021] Gutierrez-Chamorro, L.; Riveira-Munoz, E.; Barrios, C.; Palau, V.; Nevot, M.; Pedreno-Lopez, S.; Senserrich, J.; Massanella, M.; Clotet, B.; Cabrera, C.; Mitja, O.; Crespo, M.; Pascual, J.; Riera, M.; Ballana, E. SARS-CoV-2 infection modulates ACE2 function and subsequent inflammatory responses in swabs and plasma of COVID-19 patients (2021), Viruses, 13, 1715 .
[Park 2022] Park, G.C.; Bang, S.Y.; Lee, H.W.; Choi, K.U.; Kim, J.M.; Shin, S.C.; Cheon, Y.I.; Sung, E.S.; Lee, M.; Lee, J.C.; Kim, H.S.; Lee, B.J. ACE2 and TMPRSS2 immunolocalization and oral manifestations of COVID-19 (2022), Oral Dis., 2022, 1-9 .